A compound

Properties:
Formula: C17H14O6
Exact mass: 314.0790
Mol weight: 314.29
Type: PK

Reactions:
Dihydro-O-methylsterigmatocystin + 2 [Reduced NADPH---hemoprotein reductase] + 2 Oxygen <=> this compound + 2 [Oxidized NADPH---hemoprotein reductase] + H2O + Methanol + CO2 (R10320, EC 1.14.14.117, 1.14.13.175)

Pathways:
Aflatoxin biosynthesis (map00254)
Metabolic pathways (map01100)
Biosynthesis of secondary metabolites (map01110)

Classification:
Lipids > PK  Polyketides > PK10 Aflatoxins and related substances
Natural toxins > Fungal toxins > Mycotoxins > Aflatoxins

This compound is Aflatoxin B2.
KEGG compound C16753

Cross-references:
CAS: 7220-81-7
PubChem: 96023277
ChEBI: 48209
KNApSAcK: C00023617
J-GLOBAL: J37.504G
